Organism: Cavia porcellus (Guinea pig)

Member: Cytochrome P450 11B1, mitochondrial, gene CYP11B1, UniProt Q64408, EC 1.14.15.4
  a steroid + 2 reduced [adrenodoxin] + O2 + 2 H(+) => an 11beta-hydroxysteroid + 2 oxidized [adrenodoxin] + H2O [RHEA:15629]
  11-deoxycortisol + 2 reduced [adrenodoxin] + O2 + 2 H(+) => cortisol + 2 oxidized [adrenodoxin] + H2O [RHEA:46100]
  21-hydroxyprogesterone + 2 reduced [adrenodoxin] + O2 + 2 H(+) => corticosterone + 2 oxidized [adrenodoxin] + H2O [RHEA:46104]
  21-hydroxyprogesterone + 2 reduced [adrenodoxin] + O2 + 2 H(+) => 18-hydroxy-11-deoxycorticosterone + 2 oxidized [adrenodoxin] + H2O [RHEA:76151]
  21-hydroxyprogesterone + 2 reduced [adrenodoxin] + O2 + 2 H(+) => 19-hydroxy-11-deoxycorticosterone + 2 oxidized [adrenodoxin] + H2O [RHEA:76155]
  cortisol + 2 reduced [adrenodoxin] + O2 + 2 H(+) => 18-hydroxycortisol + 2 oxidized [adrenodoxin] + H2O [RHEA:76019]
  11-deoxycortisol + 2 reduced [adrenodoxin] + O2 + 2 H(+) => 18-hydroxy-11-deoxycortisol + 2 oxidized [adrenodoxin] + H2O [RHEA:76163]
  androst-4-ene-3,17-dione + 2 reduced [adrenodoxin] + O2 + 2 H(+) => 11beta-hydroxyandrost-4-ene-3,17-dione + 2 oxidized [adrenodoxin] + H2O [RHEA:84071]
  testosterone + 2 reduced [adrenodoxin] + O2 + 2 H(+) => 11beta,17beta-dihydroxyandrost-4-ene-3-one + 2 oxidized [adrenodoxin] + H2O [RHEA:86455]
  Cofactors: heme
  Location: Mitochondrion inner membrane; Peripheral membrane protein
  Function: A cytochrome P450 monooxygenase involved in the biosynthesis of adrenal corticoids (By similarity). Catalyzes a variety of reactions that are essential for many species, including detoxification, defense, and the formation of endogenous chemicals like steroid hormones (By similarity). Steroid 11beta, 18- and 19-hydroxylase with preferred regioselectivity at 11beta, then 18, and lastly 19. Catalyzes the hydroxylation of 11-deoxycortisol and 11-deoxycorticosterone (21-hydroxyprogesterone) at 11beta position, yielding cortisol or corticosterone, respectively, but cannot produce aldosterone (By similarity). Mechanistically, uses molecular oxygen inserting one oxygen atom into a substrate for hydroxylation and reducing the second into a water molecule. Two electrons are provided by NADPH via a two-protein mitochondrial transfer system comprising flavoprotein FDXR (adrenodoxin/ferredoxin reductase) and nonheme iron-sulfur protein FDX1 or FDX2 (adrenodoxin/ferredoxin). Due to its lack of 18-oxidation activity, it is incapable of generating aldosterone. Besides its role in the biosynthesis of mineralocorticoids and glucocorticoids, it can also participate in the androgen metabolic pathway, converting androst-4-ene-3,17-dione to 11beta-hydroxyandrost-4-ene-3,17-dione, and testosterone (17beta-hydroxy-4-androsten-3-one) to 11beta,17beta-dihydroxyandrost-4-ene-3-one (By similarity).
  Evidence for the pathway: by similarity
Member: Steroid 17-alpha-hydroxylase/17,20 lyase, gene CYP17A1, UniProt Q64410, EC 1.14.14.19, 1.14.14.32
  a C21-steroid + reduced [NADPH--hemoprotein reductase] + O2 => a 17alpha-hydroxy-C21-steroid + oxidized [NADPH--hemoprotein reductase] + H2O + H(+) [RHEA:65760]
  progesterone + reduced [NADPH--hemoprotein reductase] + O2 => 17alpha-hydroxyprogesterone + oxidized [NADPH--hemoprotein reductase] + H2O + H(+) [RHEA:46308]
  pregnenolone + reduced [NADPH--hemoprotein reductase] + O2 => 17alpha-hydroxypregnenolone + oxidized [NADPH--hemoprotein reductase] + H2O + H(+) [RHEA:50236]
  17alpha-hydroxyprogesterone + reduced [NADPH--hemoprotein reductase] + O2 => androst-4-ene-3,17-dione + acetate + oxidized [NADPH--hemoprotein reductase] + H2O + 2 H(+) [RHEA:14753]
  17alpha-hydroxyprogesterone + reduced [NADPH--hemoprotein reductase] + O2 => 16alpha,17alpha-dihydroxyprogesterone + oxidized [NADPH--hemoprotein reductase] + H2O + H(+) [RHEA:53216]
  16alpha,17alpha-dihydroxyprogesterone + reduced [NADPH--hemoprotein reductase] + O2 => 6beta,16alpha,17alpha-trihydroxyprogesterone + oxidized [NADPH--hemoprotein reductase] + H2O + H(+) [RHEA:53220]
  17alpha-hydroxypregnenolone + reduced [NADPH--hemoprotein reductase] + O2 => 3beta-hydroxyandrost-5-en-17-one + acetate + oxidized [NADPH--hemoprotein reductase] + H2O + 2 H(+) [RHEA:50244]
  16alpha,17alpha-dihydroxypregnenolone + reduced [NADPH--hemoprotein reductase] + O2 => 3beta,16alpha-dihydroxy-androst-5-en-17-one + acetate + oxidized [NADPH--hemoprotein reductase] + H2O + 2 H(+) [RHEA:53224]
  3beta-hydroxyandrost-5-en-17-one + reduced [NADPH--hemoprotein reductase] + O2 => 3beta,16alpha-dihydroxy-androst-5-en-17-one + oxidized [NADPH--hemoprotein reductase] + H2O + H(+) [RHEA:47220]
  androst-4-ene-3,17-dione + reduced [NADPH--hemoprotein reductase] + O2 => 16alpha-hydroxyandrost-4-ene-3,17-dione + oxidized [NADPH--hemoprotein reductase] + H2O + H(+) [RHEA:53228]
  Cofactors: heme
  Regulation: Regulated predominantly by intracellular cAMP levels. The 17,20-lyase activity is stimulated by cytochrome b5, which acts as an allosteric effector increasing the Vmax of the lyase activity.
  Location: Endoplasmic reticulum membrane. Microsome membrane
  Evidence for the pathway: by similarity

Pathway: glucocorticoid biosynthesis (steroid biosynthesis) in Cavia porcellus (Guinea pig).
